Relations of Homo sapiens NAA15 in Comparative Toxicogenomics Database, through Pathway Commons
This database curates links between chemicals and genes. Its gene-to-gene pairs are inferred by rule, often only because both genes are linked to the same chemical, so the cited papers may not show a direct effect.

NAA15 has its expression controlled by FGF2 [PMID 37664457].
NAA15 has its state changed by OGA.
NAA15 is affected by (-)-epigallocatechin 3-gallate [PMID 22079256]; 17beta-estradiol [PMID 23019147, 31614463]; 17beta-hydroxy-17-methylestra-4,9,11-trien-3-one [PMID 17010196]; 2,2',4,4'-Tetrabromodiphenyl ether [PMID 31675489]; 3,3',5,5'-tetrabromobisphenol A [PMID 31675489]; 4,4'-sulfonyldiphenol [PMID 31601247]; CGP 52608 [PMID 28238834]; Copper [PMID 20971185]; Delta(9)-tetrahydrocannabinol [PMID 16597638]; FR900359 [PMID 37730182]; Resveratrol [PMID 23557933]; Vitamin E [PMID 19244175]; aflatoxin B1 [PMID 27153756]; aflatoxin M1 [PMID 30928695]; all-trans-retinoic acid [PMID 16638120, 33167477]; aristolochic acid A [PMID 33212167]; atrazine [PMID 22378314]; benzo[a]pyrene diol epoxide I [PMID 19150397, 20018196]; bisphenol A [PMID 31675489]; cadmium dichloride [PMID 26472689]; cisplatin [PMID 27392435]; copper(II) sulfate [PMID 19549813]; coumestrol [PMID 19167446]; crocidolite asbestos [PMID 17331233]; cyclosporin A [PMID 25562108].
NAA15 is affected by doxorubicin [PMID 29803840]; enzyme inhibitor [PMID 23301498]; ethyl methanesulfonate [PMID 23649840]; formaldehyde [PMID 23649840]; ivermectin [PMID 32959892]; lead(0) [PMID 19921347]; methyl methanesulfonate [PMID 23649840]; nickel atom [PMID 24768652, 25583101]; piroxicam [PMID 21858171]; potassium chromate [PMID 22079256]; quercetin [PMID 14750173, 15221776]; ribonucleotide; sodium arsenite [PMID 30528433]; tert-butyl hydroperoxide [PMID 15336504]; testosterone enanthate [PMID 17440010]; torcetrapib [PMID 23228038]; urethane [PMID 28818685]; valproic acid [PMID 17292431, 23179753, 25979313].
NAA15 is in a complex with RORA.